A model for plant mitochondrial biogenesis
Building the Powerhouse. Katharine A Howell, et al. Plant Signal Behav. 2007 Sep-Oct;2(5):428-430. PMC2634236, F1

A model for plant mitochondrial biogenesis. Levels of mitochondrial components and functions are indicated by heat map colouration, with yellow indicating low levels and red indicating high levels. During germination promitochondria present in dry seeds, that have a simple ultrastructure, undergo morphological differentiation, such as cristae development, in both the presence and absence of oxygen. Components of the mitochondrial protein import apparatus (TOM and TIM) are at high levels in promitochondria, decrease to low levels in the presence of oxygen but decrease to a lesser extent under anaerobic conditions. Paradoxically, the capacity of the general import pathway (GIP) increases during germination under aerobic conditions but does not increase under anaerobic conditions. The capacity of the carrier import pathway (CIP) remains at similar levels regardless of developmental stage or oxygen availability. Levels of TCA cycle enzymes and some components of the respiratory chain (complexes I–V and cytochrome c) are at very low levels in promitochondria, increase substantially under aerobic conditions, and to a lesser extent in the absence of oxygen, driven by the transcriptional response of their respective nuclear encoded genes (aerobic genes). In plants, the mitochondrial processing peptidase (MPP) is integrated into complex III (bc1 complex) of the respiratory chain and the increase in its abundance during germination is dependent on oxygen. This correlates with the capacity of the general import pathway, suggesting a mechanistic link between respiration and mitochondrial protein import.
